D-xylose degradation IV

Organisms with evidence: Saccharolobus solfataricus, Caulobacter vibrioides CB15, Haloferax volcanii, Escherichia coli str. K-12 substr. MG1655, Saccharolobus solfataricus P2, Saccharomyces cerevisiae, Pyrococcus furiosus DSM 3638, Mycobacterium tuberculosis H37Rv, Arabidopsis thaliana, Homo sapiens
Source: MetaCyc
The source copy stores no step order; order and directions below are inferred from shared metabolites.

Reactions in order:
1. D-xylopyranose + NAD(P)+ => D-xylono-1,5-lactone + NAD(P)H + H+ (EC 1.1.1.359; RXN-14641)
   enzyme: xylose dehydrogenase [Sulfolobus solfataricus], encoded by gdh (O93715)
2. D-xylono-1,5-lactone + H2O => D-xylonate + H+ (EC 3.1.1.110; RXN-12246)
   enzyme: xylono-1,5-lactonase [Caulobacter crescentus], encoded by xylC (A0A0H3C6P8)
   enzyme: xylono-1,5-lactonase [Haloferax volcanii], encoded by xylC (HVO_B0030)
3. D-xylonate => H2O + 2-dehydro-3-deoxy-D-arabinonate (EC 4.2.1.82; XYLONATE-DEHYDRATASE-RXN)
   enzyme: D-xylonate dehydratase [Escherichia coli], encoded by yagF (b0269); located in cytosol
   enzyme: D-xylonate dehydratase [Haloferax volcanii], encoded by xad (HVO_B0038A)
   enzyme: D-xylonate dehydratase [Escherichia coli], encoded by yjhG (b4297); activated by Mn2+, Mg2+; located in cytosol
   enzyme: xylonate dehydratase [Caulobacter crescentus], encoded by xylD (A0A0H3C6H6); cofactors: Mg2+, a [FeS] iron-sulfur cluster
   enzyme: D-xylonate dehydratase [Sulfolobus solfataricus], encoded by SSO26655 (Q97VG1)
4. 2-dehydro-3-deoxy-D-arabinonate <=> glycolaldehyde + pyruvate (EC 4.1.2.28; 4.1.2.28-RXN)
   enzyme: 2-dehydro-3-deoxy-D-pentonate aldolase [Escherichia coli], encoded by yagE (b0268), yjhH (b4298); located in cytosol
   enzyme: 2-dehydro-3-deoxy-D-arabinonate aldolase [Sulfolobus solfataricus], encoded by SSO224174 (O54288)
5. glycolaldehyde + an oxidized unknown electron carrier => glycolate + a reduced unknown electron carrier + H+ (EC 1.2.99.-; RXN-14642)
   enzyme: glycolaldehyde oxidoreductase [Sulfolobus solfataricus], encoded by SSO2637 (Q97VI6) + SSO2636 (Q97VI7) + SSO2639 (Q97VI4)
6. glycolate + NAD+ <=> H+ + NADH + glyoxylate (EC 1.1.1.26; GLYCOLATE-REDUCTASE-RXN)
   enzyme: glyoxylate reductase [Saccharomyces cerevisiae], encoded by GOR1 (YNL274C)
   enzyme: glyoxylate reductase [Pyrococcus furiosus], encoded by gyaR (PF0319)
   enzyme: glycolate dehydrogenase [Sulfolobus solfataricus], encoded by SSO3187 (Q97U35)
7. acetyl-CoA + H2O + glyoxylate => H+ + (S)-malate + coenzyme A (EC 2.3.3.9; MALSYN-RXN)
   enzyme: malate synthase A [Escherichia coli], encoded by aceB (b4014); cofactors: Mg2+; inhibited by pyruvate (competitive), oxalate (competitive); located in cytosol
   enzyme: malate synthase, gene not recorded
   enzyme: Malate synthase G GlcB [Mycobacterium tuberculosis], encoded by glcB (Rv1837c); located in inner membrane (sensu Actinobacteria), cytosol, cell wall (sensu Actinobacteria), extracellular space
   enzyme: malate synthase [Sulfolobus solfataricus], encoded by SSO1334 (Q97YI7)
   enzyme: malate synthase G [Escherichia coli], encoded by glcB (b2976); cofactors: Mg2+; inhibited by pyruvate, glycolate (competitive), oxalate (competitive); located in cytosol
   enzyme: malate synthase [Mycobacterium tuberculosis], encoded by glcB (Rv1837c); cofactors: Mn2+, Mg2+; inhibited by 3-bromopyruvate, (S)-malate, oxalate, phosphoenolpyruvate; located in inner membrane (sensu Actinobacteria), cytosol, cell wall (sensu Actinobacteria), extracellular space
   enzyme: malate synthase [Arabidopsis thaliana], encoded by MLS (At5g03860)
   enzyme: malate synthase [Saccharomyces cerevisiae], encoded by DAL7 (YIR031C), MLS1 (YNL117W)
   enzyme: malate synthase [Homo sapiens], encoded by CLYBL (Q8N0X4); cofactors: Mg2+

Genes (23): gdh, xylC, yagF, xad, yjhG, xylD, SSO26655, yagE, SSO224174, yjhH, SSO2637, SSO2636, SSO2639, GOR1, gyaR, SSO3187, aceB, glcB, SSO1334, MLS, DAL7, MLS1, CLYBL

Identifier: PWY-7294
Synonyms: Dahms pathway
Pathway class: D-xylose Degradation
Part of: superpathway of pentose and pentitol degradation
Expected taxonomic range: Bacteria; Archaea
Key reactions: 2-dehydro-3-deoxy-D-arabinonate aldolase
